Relations between molecules in a Homo sapiens pathway from HumanCyc.
The pairs below are inferred automatically from reactions and complexes. Any citations are for those, not for the pair itself.

glutathionate(1-) is consumed under control of GLRX [PMID 2394726]; GSTO1 [PMID 8182750, 8203914, 8331657, 8431482, 9551553, 9839448 and 18 more].
dehydroascorbide(1-) is consumed under control of GLRX [PMID 2394726, 11297543]; GSTO1 [PMID 10783391].
acceptor is used to produce monodehydro-L-ascorbic acid; hydrogen donor [PMID 423207, 1976062, 8301571, 14004224, 14257634, 15734728].
monodehydro-L-ascorbic acid is used to produce L-ascorbate, dehydroascorbide(1-).
L-ascorbate is used to produce hydrogen donor, monodehydro-L-ascorbic acid.
glutathionate(1-) is used to produce L-ascorbate [PMID 10783391, 15970797, 16399380]; glutathione disulfide(2-) [PMID 31912, 237878, 807573, 932033, 1569062, 2501828 and 29 more].
dehydroascorbide(1-) is used to produce L-ascorbate [PMID 2123555, 10694406, 11160563, 11297543, 12088281, 15970797 and 1 more]; glutathione disulfide(2-) [PMID 15970797, 16399380].
GLRX controls production of L-ascorbate [PMID 2394726, 11297543]; glutathione disulfide(2-) [PMID 2394726].
GSTO1 controls production of L-ascorbate [PMID 10783391, 15970797, 16399380]; glutathione disulfide(2-) [PMID 10783391, 11511179, 15970797, 16399380].
acceptor reacts with L-ascorbate.
glutathionate(1-) reacts with dehydroascorbide(1-) [PMID 15970797, 16399380].

Genes (2): GLRX, GSTO1
Small molecules (7): L-ascorbate; acceptor; dehydroascorbide(1-); glutathionate(1-); glutathione disulfide(2-); hydrogen donor; monodehydro-L-ascorbic acid

Pathway: ascorbate recycling (cytosolic)